M-phase inducer phosphatase 1
KEGG ortholog K06645
Symbol: CDC25A
EC: 3.1.3.48

## Pathways
Cell cycle (map04110)
Cellular senescence (map04218)
Progesterone-mediated oocyte maturation (map04914)
MicroRNAs in cancer (map05206)
Chemical carcinogenesis - receptor activation (map05207)

## Functional classification
KEGG Orthology (KO) > Brite Hierarchies > Protein families: metabolism > Protein phosphatases and associated proteins
KEGG Orthology (KO) > Brite Hierarchies > Protein families: genetic information processing > Chromosome and associated proteins
KEGG Orthology (KO) > Brite Hierarchies > Protein families: genetic information processing > DNA repair and recombination proteins
Enzymes > 3. Hydrolases > 3.1  Acting on ester bonds > 3.1.3  Phosphoric-monoester hydrolases > 3.1.3.48  protein-tyrosine-phosphatase
Protein phosphatases and associated proteins > Protein tyrosine phosphatases (PTPs) > Class III PTPs > CDC25s
Chromosome and associated proteins > Eukaryotic type > Centrosome formation proteins > Centrosome duplication proteins > Other centrosome duplication proteins
DNA repair and recombination proteins > Eukaryotic type > Check point factors > Other check point factors

## Genes in model organisms
Homo sapiens (human): CDC25A
Mus musculus (house mouse): Cdc25a
Rattus norvegicus (rat): Cdc25a

## Cross-references
GO: 0004725

## References
Galaktionov K and Beach D. Specific activation of cdc25 tyrosine phosphatases by B-type cyclins: evidence for multiple roles of mitotic cyclins. Cell 67:1181-94 (1991) PMID:1836978
Karlsson-Rosenthal C and Millar JB. Cdc25: mechanisms of checkpoint inhibition and recovery. Trends Cell Biol 16:285-92 (2006) doi:10.1016/j.tcb.2006.04.002
Hong HY et al. Cdc25A promotes cell survival by stimulating NF-kappaB activity through IkappaB-alpha phosphorylation and destabilization. Biochem Biophys Res Commun 420:293-6 (2012) doi:10.1016/j.bbrc.2012.02.152
